MNXR154823: Uptake of atorvastatin by enterocytes

Reaction: hydrogencarbonate (MNXM1094693) [side 1] + Atorvastatin-acid (MNXM1368376) [side 2] = hydrogencarbonate (MNXM1094693) [side 2] + Atorvastatin-acid (MNXM1368376) [side 1]
Mass and charge balanced. Transport between compartments.
Compounds:
- hydrogencarbonate (MNXM1094693; chebi:17544), CHO3, charge -1, SMILES [H]OC(=O)[O-]
- Atorvastatin-acid (MNXM1368376; biggM:atvacid), C33H35FN2O5, charge 0, SMILES CC(C)C1=C(C(=O)NC2=CC=CC=C2)C(C2=CC=CC=C2)=C(C2=CC=C(F)C=C2)N1CCC(O)CC(O)CC(=O)O

The same reaction in each source database:
- BiGG ATVACIDOATPtu (Uptake of atorvastatin by enterocytes): Bicarbonate [extracellular] + Atorvastatin-acid [cytosol] = Bicarbonate [cytosol] + Atorvastatin-acid [extracellular]
- VMH ATVACIDOATPtu: Bicarbonate [cytosol] + atorvastatin-acid [extracellular] => Bicarbonate [extracellular] + atorvastatin-acid [cytosol]
